Pathway figure: Schematic illustration of the synthetic isobutanol biosynthesis pathway
Paper: Cytosolic re-localization and optimization of valine synthesis and catabolism enables inseased isobutanol production with the yeast Saccharomyces cerevisiae. Dawid Brat, et al. Biotechnol Biofuels. 2012;5:65-65. PMC3476451, F1
Candidate Homo sapiens genes, from OCR of the figure and alias matching: DDX39B, PRRC2A, ADH4, RASA1

Caption: Schematic illustration of the synthetic isobutanol biosynthesis pathway. Glucose is converted to pyruvate via glycolysis. Pyruvate can be further converted to 2-ketoisovalerate (KIV) in the cytosol by the re-localized Ilv2, Ilv5 and Ilv3 enzymes. KIV is metabolized into isobutanol via the Ehrlich pathway reactions catalyzed by Aro10 and Adh2. GAP = glyceraldehyde-3-phosphate; PYR = pyruvate; ALAC = 2-acetolactate; DIV = 2,3-dihydroxyisovalerate; IBA = isobutyraldehyde.
